multiple organisms: enzymatic reactions outside pathways, EC 1.10

Source: MetaCyc

Reactions:
- 2 superoxide [out] + a ubiquinone + 2 H+ => 2 oxygen [out] + an ubiquinol (EC 1.10.3.17; RXN-20148)
   enzyme: superoxide oxidase [Escherichia coli], encoded by cybB (b1418); cofactors: protoheme
- 4 2-aminophenol + 3 oxygen => 2 isophenoxazine + 6 H2O (EC 1.10.3.4; O-AMINOPHENOL-OXIDASE-RXN)
   enzyme: o-aminophenol oxidase [Streptomyces griseus], encoded by griF (SGR_4246); activated by Cu2+ (allosteric); inhibited by 4-hydroxy-3-nitrobenzaldehyde (competitive), 4-hydroxybenzaldehyde (competitive), L-tyrosine (competitive)
- 2 2,6-dimethoxyphenol + oxygen => 3,3',5,5'-tetramethoxydiphenoquinone + 2 H2O (EC 1.10.3.2; RXN-17944)
   enzyme: 2,6-dimethoxyphenol:oxygen oxidoreductase [Escherichia coli], encoded by cueO (b0123); located in periplasm (sensu Gram-negative Bacteria)
- 2 syringaldazine + oxygen => 2 tetramethoxy azobismethylene quinine + 2 H2O (EC 1.10.3.2; RXN-16312)
   enzyme: polyphenol oxidase [Escherichia coli], encoded by pgeF (b2593); located in cytosol
- 2 cis-caffeate + oxygen => 2 (2Z)-3-(3,4-dioxocyclohexa-1,5-dien-1-yl)prop-2-enoate + 2 H2O (EC 1.10.3.1; RXN-8332)
   enzyme: phenolase, gene not recorded; inhibited by diethyldithiocarbamate, 8-hydroxyquinoline, hydrogen cyanide, L-ascorbate
- 4 3-hydroxy-4-methylanthranilate + 3 oxygen => 2 actinocin + 6 H2O (EC 1.10.3.4; RXN-17077)
   enzyme: actinocin synthase [Streptomyces antibioticus], encoded by phsA (Q53692); cofactors: Cu2+
- 4 L-ascorbate + oxygen + 4 H+ => 4 monodehydroascorbate radical + 2 H2O (EC 1.10.3.3; RXN-3541)
   enzyme: ascorbate oxidase [Cucurbita melopepo], encoded by AAO (P37064); cofactors: Cu2+
- 4 benzenediol + oxygen => 4 benzosemiquinone + 2 H2O (EC 1.10.3.2; LACCASE-RXN)
   enzyme: laccase [Trametes versicolor], encoded by LCC2 (Q12718)
   enzyme: laccase [basidiomycete PM1], encoded by lcc1 (Q12571); cofactors: Cu2+
   enzyme: laccase [Hericium coralloides], encoded by lac1 (B3A0L4)
